Drug: Remimazolam (USAN/INN)
KEGG drug D11788
Also called: Byfavo (TN)

Properties
- Formula: C21H19BrN4O2
- Exact mass: 438.0691
- Mol weight: 439.30

Efficacy
- Anesthetic (intravenous)

Pathways of the targets
- Neuroactive ligand-receptor interaction (hsa04080)
- GABAergic synapse (hsa04727)

Class
- Neuropsychiatric agent
- DG01567  GABA-A receptor agonist

Classification
- Anatomical Therapeutic Chemical (ATC) classification > N NERVOUS SYSTEM > N05 PSYCHOLEPTICS > N05C HYPNOTICS AND SEDATIVES > N05CD Benzodiazepine derivatives > N05CD14 Remimazolam
- Drug groups > Neuropsychiatric agent > DG01567  GABA-A receptor agonist > DG03105  Remimazolam
- Target-based classification of drugs > Ion channels > Ligand-gated ion channels > GABA (ionotropic) > GABR
- New drug approvals in Europe [br08329.html] > European public assessment reports (EPAR) authorised medicine
- New drug approvals in the USA, Europe and Japan [br08328.html] > Approval dates by FDA, EMA and PMDA
- Narcotics and psychotropics in Japan [br08308.html] > Psychotropics by Cabinet order Article 3 (78 substances)

Comment
- Induction and maintenance of procedural sedation in adalts
- ATC code: N05CD14
- Chemical structure group: DG03105
- Product (DG03105): D10194<JP/US>

Cross-references
- CAS: 308242-62-8
- PubChem: 405226654
